Pathway: ubiquinone biosynthesis
Organism: Acidovorax ebreus (strain TPSY) (Diaphorobacter sp. (strain TPSY))

Class: Cofactor biosynthesis

Member: 3-demethoxyubiquinol 3-hydroxylase, gene coq7 (Dtpsy_0660), UniProt B9MDA8, EC 1.14.99.60
  a 5-methoxy-2-methyl-3-(all-trans-polyprenyl)benzene-1,4-diol + AH2 + O2 = a 3-demethylubiquinol + A + H2O [RHEA:50908]
  Cofactors: Fe cation
  Location: Cell membrane; Peripheral membrane protein
  Evidence for the pathway: by sequence model
Member: 4-hydroxybenzoate octaprenyltransferase, gene ubiA (Dtpsy_0371), UniProt B9MBT5, EC 2.5.1.39
  all-trans-octaprenyl diphosphate + 4-hydroxybenzoate = 4-hydroxy-3-(all-trans-octaprenyl)benzoate + diphosphate [RHEA:27782]
  Cofactors: Mg(2+)
  Location: Cell inner membrane; Multi-pass membrane protein
  Evidence for the pathway: by sequence model
Regulator: Probable protein kinase UbiB, gene ubiB (Dtpsy_0799), UniProt B9ME24, EC 2.7.-.-
  Location: Cell inner membrane; Single-pass membrane protein
  Function: Is probably a protein kinase regulator of UbiI activity which is involved in aerobic coenzyme Q (ubiquinone) biosynthesis.
